KCNA5 (Homo sapiens): relations recorded in PathBank
Pathway Commons derived these pairs by rule from the database's reactions. Any PMIDs belong to those reactions, and may not test the pair.

KCNA5 catalyses a step that follows the step catalysed by SLC12A1 [PMID 7629105, 8640224, 9023774, 9230439, 9452476, 9831708 and 53 more].
KCNA5 catalyses a step that precedes the step catalysed by SLC12A1 [PMID 7629105, 8640224, 9023774, 9230439, 9355073, 9452476 and 55 more].